Regulon: ArgR regulon
Organism: Enterobacter sp. 638
Source: RegPrecise 3
Regulator type: Transcription factor
Regulation mode: repressor
Size: 26 genes in 13 operons
Method: comparative genomics reconstruction; positions are relative to the first gene's start codon
Biological process: Arginine biosynthesis; Arginine degradation
Effector: Arginine
Regulator family: ArgR
Regulator locus tag: Ent638_3672
Regulog: ArgR - Enterobacteriales

Regulated operons:
- argF. Sites: AATGAATATTCATACATA at -66 (score 4.7); AGTGAATTTTAATTCAAT at -45 (score 5.4). Genes: argF (Ent638_0459): ornithine carbamoyltransferase.
- argR. Sites: TTTGCATAAAAATTCATT at -63 (score 5.3); AATTCATTTACATGCATA at -53 (score 4.1). Genes: argR (Ent638_3672): arginine repressor.
- hisJ-hisQ-hisM-hisP. Site: GGTGCATAGTTAAGCACT at -140 (score 3.9). Genes: hisJ (Ent638_2858): histidine ABC transporter, substrate-binding protein; hisQ (Ent638_2857): histidine ABC transporter, permease protein; hisM (Ent638_2856): histidine ABC transporter, inner membrane permease; hisP (Ent638_2855): histidine ABC transporter, ATP-binding protein.
- gltB-gltD. Sites: TTTGAATAAAAACCCACT at -495 (score 4.1); ATTGCAATTTCATTCACC at -474 (score 4.1). Genes: gltB (Ent638_3656): glutamate synthase, large subunit; gltD (Ent638_3657): glutamate synthase, small subunit.
- argC-argB-argH. Sites: TATCAATATTCATGCACT at -62 (score 4.2); TGTGAATAAAAATACACT at -41 (score 5). Genes: argC (Ent638_4028): N-acetyl-gamma-glutamyl-phosphate reductase; argB (Ent638_4027): acetylglutamate kinase; argH (Ent638_4026): hypothetical protein.
- argE. Sites: AGTGTATTTTTATTCACA at -65 (score 5); AGTGCATGAATATTGATA at -44 (score 4.2). Genes: argE (Ent638_4029): acetylornithine deacetylase.
- argD. Sites: TGTGATTTTTTATGCATA at -55 (score 4.7); TGTGATTATATTTTCACT at -34 (score 4.4). Genes: argD (Ent638_3786): acetylornithine/succinyldiaminopimelate aminotransferase.
- artJ. Site: ATTGCATACAAATTCAAT at -85 (score 5.1). Genes: artJ (Ent638_1376): arginine ABC transporter, substrate-binding protein.
- artP-artI-artQ-artM. Site: ATTGCATAACTATTCTGT at -79 (score 4.5). Genes: artP (Ent638_1380): arginine ABC transporter, ATP-binding protein; artI (Ent638_1379): arginine ABC transporter, substrate-binding protein; artQ (Ent638_1378): arginine ABC transporter, permease protein; artM (Ent638_1377): arginine ABC transporter, permease protein.
- argG. Site: TTTGCATAAACATGCAAA at -67 (score 4.9). Genes: argG (Ent638_3608): argininosuccinate synthase.
- carA-carB. Sites: TGTGAATTAATATGCAGA at -49 (score 5); AGTGAGTGAATATTCTTT at -28 (score 3.9). Genes: carA (Ent638_0591): carbamoyl-phosphate synthase small subunit; carB (Ent638_0592): carbamoyl-phosphate synthase large subunit.
- argA. Sites: ATCGAATAAAAATACACA at -51 (score 4.7); TACGAATAAACATTCACT at -30 (score 4.5). Genes: argA (Ent638_3261): N-alpha-acetylglutamate synthase.
- astC-astA-astD-astB. Sites: TGTGAATAATATTTCTGT at -234 (score 4.3); GCTGTAAAAATATTCACT at -192 (score 4.1); ATTCACTTATTATGCATT at -181 (score 4.2). Genes: astC (Ent638_1696): acetylornithine and succinylornithine aminotransferase; astA (Ent638_1697): arginine succinyltransferase; astD (Ent638_1698): succinylglutamic semialdehyde dehydrogenase; astB (Ent638_1699): succinylarginine dihydrolase.
